Curated chemical-gene interactions, Comparative Toxicogenomics Database
Organism: Rattus norvegicus

The compound results in decreased expression of mRNA:
- Col1a1, Col3a1, Fn1 (PMID 15288473)

Interactions in context:
- the compound inhibits the reaction [Thioacetamide results in increased expression of ACTA2 protein] (PMID 15288473)
- the compound inhibits the reaction [PDGFB protein results in increased phosphorylation of AKT1 protein] (PMID 15288473)
- the compound inhibits the reaction [Thioacetamide results in increased expression of CYGB protein] (PMID 15288473)
- the compound inhibits the reaction [PDGFB protein results in increased phosphorylation of MAP2K1 protein] (PMID 15288473)
- the compound inhibits the reaction [PDGFB protein results in increased phosphorylation of MAP2K2 protein] (PMID 15288473)
- the compound inhibits the reaction [PDGFB protein results in increased phosphorylation of MAPK1 protein] (PMID 15288473)
- the compound inhibits the reaction [PDGFB protein results in increased phosphorylation of MAPK3 protein] (PMID 15288473)
- the compound inhibits the reaction [PDGFB protein results in increased phosphorylation of PDGFRB protein] (PMID 15288473)
- the compound inhibits the reaction [PDGFB protein results in increased phosphorylation of RAF1 protein] (PMID 15288473)
- the compound inhibits the reaction [Thioacetamide results in increased expression of PDGFRB protein] (PMID 15288473)
- the compound inhibits the reaction [Thioacetamide results in increased expression of TGFB1 mRNA] (PMID 15288473)

Compound: inchinko-to (MeSH C078038)
